Enzyme: nitrite reductase (NO-forming)
EC 1.7.2.1
Class: Oxidoreductases > Acting on other nitrogenous compounds as donors > With a cytochrome as acceptor
Systematic name: nitric-oxide:ferricytochrome-c oxidoreductase
Also called: cd-cytochrome nitrite reductase; [nitrite reductase (cytochrome)] [misleading, see comments.]; cytochrome c-551:O2, NO2+ oxidoreductase; cytochrome cd; cytochrome cd1; hydroxylamine (acceptor) reductase; methyl viologen-nitrite reductase; nitrite reductase (cytochrome; NO-forming)

Reaction
- nitric oxide + H2O + ferricytochrome c = nitrite + ferrocytochrome c + 2 H+

Reactions in KEGG
- Acceptor + 2 Nitric oxide + 2 H2O <=> Reduced acceptor + 2 Nitrite (R00280)
- Nitric oxide + H2O + Oxidized azurin <=> Nitrite + Reduced azurin + H+ (R00785)
- Nitric oxide + H2O + Ferricytochrome c <=> Nitrite + Ferrocytochrome c + H+ (R00783)
- Nitric oxide + H2O + Ferricytochrome c2 <=> Nitrite + Ferrocytochrome c2 + H+ (R00784)
- Oxygen + 4 Ferrocytochrome c2 <=> 4 Ferricytochrome c2 + 2 H2O (R00082)
- Oxygen + 4 Ferrocytochrome c + 8 H+ <=> 4 Ferricytochrome c + 2 H2O + 4 H+ (R00081)

Substrates
- nitric oxide; H2O; ferricytochrome c

Products
- nitrite; ferrocytochrome c; H+

Pathways
- Nitrogen metabolism (map00910)
- Metabolic pathways (map01100)
- Microbial metabolism in diverse environments (map01120)
- Nitrogen cycle (map01310)

Comment
- The reaction is catalysed by two types of enzymes, found in the perimplasm of denitrifying bacteria. One type comprises proteins containing multiple copper centres, the other a heme protein, cytochrome cd1. Acceptors include c-type cytochromes such as cytochrome c-550 or cytochrome c-551 from Paracoccus denitrificans or Pseudomonas aeruginosa, and small blue copper proteins such as azurin and pseudoazurin. Cytochrome cd1 also has oxidase and hydroxylamine reductase activities. May also catalyse the reaction of hydroxylamine reductase (EC 1.7.99.1) since this is a well-known activity of cytochrome cd1.

Orthologs
- nitrite reductase (NO-forming) / hydroxylamine reductase (nirS, K15864)
- nitrite reductase (NO-forming) (nirK, K00368)

History
- EC 1.7.2.1 created 1961, modified 1976, modified 2001, modified 2002 (EC 1.7.99.3 created 1961 as EC 1.6.6.5, transferred 1964 to EC 1.7.99.3, modified 1976, incorporated 2002, EC 1.9.3.2 created 1965, incorporated 2002)

References
- Miyata M and Mori T. Studies on denitrification. X. The "denitrifying enzyme" as a nitrite reductase and the electron donating system for denitrification. J Biochem (Tokyo) 66:463-71 (1969) PMID:5354021
- CHUNG CW and NAJJAR VA. Cofactor requirements for enzymatic denitrification.  I.  Nitrite reductase. J Biol Chem 218:617-25 (1956) PMID:13295215
- WALKER GC and NICHOLAS DJ. Nitrite reductase from Pseudomonas aeruginosa. Biochim Biophys Acta 49:350-60 (1961) PMID:13782716
- Singh J. Cytochrome oxidase from Pseudomonas aeruginosa. III. Reduction of hydroxylamine. Biochim Biophys Acta 333:28-36 (1974) PMID:19396990
- Michalski WP and Nicholas DJD. Molecular characterization of a copper-containing nitrite reductase from Rhodopseudomonas sphaeriodes forma sp. Denitrificans. Biochim Biophys Acta 828:130-137 (1985)
- Godden JW et al. The 2.3 angstrom X-ray structure of nitrite reductase from Achromobacter cycloclastes. Science 253:438-42 (1991) PMID:1862344
- Williams PA et al. Pseudospecific docking surfaces on electron transfer proteins as illustrated by pseudoazurin, cytochrome c550 and cytochrome cd1 nitrite reductase. Nat Struct Biol 2:975-82 (1995) PMID:7583671
- Hole UH et al. Characterization of the membranous denitrification enzymes nitrite reductase (cytochrome cd1) and copper-containing nitrous oxide reductase from Thiobacillus denitrificans. Arch Microbiol 165:55-61 (1996) PMID:8639023
- Zumft WG. Cell biology and molecular basis of denitrification. Microbiol Mol Biol Rev 61:533-616 (1997) PMID:9409151
- Ferguson SJ. Nitrogen cycle enzymology. Curr Opin Chem Biol 2:182-93 (1998) PMID:9667932
- Vijgenboom E et al. In vivo studies disprove an obligatory role of azurin in denitrification in Pseudomonas aeruginosa and show that azu expression is under control of rpoS and ANR. Microbiology 143 ( Pt 9):2853-63 (1997) PMID:9308169
